MNXR151081: 2-aminomuconate semialdehyde:NAD+ 6-oxidoreductase

Reaction: NADH + H(+) + (2E,4Z)-2-aminomuconic acid = 2-aminomuconate 6-semialdehyde + NAD(+) + H2O
Mass and charge balanced.
Compounds:
- NADH (MNXM10; chebi:57945), C21H27N7O14P2, charge -2, SMILES NC(=O)C1=CN([C@@H]2O[C@H](COP(=O)([O-])OP(=O)([O-])OC[C@H]3O[C@@H](N4C=NC5=C4N=CN=C5N)[C@H](O)[C@@H]3O)[C@@H](O)[C@H]2O)C=CC1
- H(+) (MNXM1; mnx:PROTON), H, charge 1, SMILES [H+]
- (2E,4Z)-2-aminomuconic acid (MNXM726804; chebi:189698), C6H7NO4, charge 0, SMILES N/C(=C/C=C\C(=O)O)C(=O)O
- 2-aminomuconate 6-semialdehyde (MNXM1371250; chebi:77634), C6H7NO3, charge 0, SMILES [NH3+]/C(=C/C=C\C=O)C(=O)[O-]
- NAD(+) (MNXM8; chebi:57540), C21H26N7O14P2, charge -1, SMILES NC(=O)C1=CC=C[N+]([C@@H]2O[C@H](COP(=O)([O-])OP(=O)([O-])OC[C@H]3O[C@@H](N4C=NC5=C4N=CN=C5N)[C@H](O)[C@@H]3O)[C@@H](O)[C@H]2O)=C1
- H2O (WATER; mnx:WATER), H2O, charge 0, SMILES [H]O[H]
EC numbers: 1.2.1.32 (aminomuconate-semialdehyde dehydrogenase)

The same reaction in each source database:
- KEGG R03889 (2-aminomuconate semialdehyde:NAD+ 6-oxidoreductase): 2-Aminomuconate semialdehyde + NAD+ + H2O <=> 2-Aminomuconate + H+ + NADH
